Organism: Mus musculus

Ligands in cell-cell communication lists:
1. Ctnnb1 (Catenin beta-1): listed by Ding 2016
2. Linoleic acid: listed by MEBOCOST; metabolite nuclear receptor
3. Nppa (Natriuretic peptides A): listed by Yuzwa 2016

Receptor: Hnf4a
Protein name: Hepatocyte nuclear factor 4-alpha